nuciferine
Bos taurus, Comparative Toxicogenomics Database, MeSH C008692

Nuciferine results in increased expression of protein:
- LAMP1, PPARGC1A (PMID 37709032)

Nuciferine results in increased expression of mRNA:
- LAMP1 (PMID 37709032)

Interactions in context:
- dorsomorphin inhibits the reaction [nuciferine inhibits the reaction [Fatty Acids, Nonesterified results in decreased phosphorylation of ACACA protein]] (PMID 36573646)
- nuciferine inhibits the reaction [Fatty Acids, Nonesterified results in decreased phosphorylation of ACACA protein] (PMID 36573646)
- STK11 protein promotes the reaction [nuciferine inhibits the reaction [Fatty Acids, Nonesterified results in decreased phosphorylation of ACACA protein]] (PMID 36573646)
- dorsomorphin inhibits the reaction [nuciferine inhibits the reaction [Fatty Acids, Nonesterified results in increased expression of BAX mRNA]] (PMID 36573646)
- nuciferine inhibits the reaction [Fatty Acids, Nonesterified results in increased expression of BAX mRNA] (PMID 36573646)
- dorsomorphin inhibits the reaction [nuciferine inhibits the reaction [Fatty Acids, Nonesterified results in decreased expression of BCL2 mRNA]] (PMID 36573646)
- nuciferine inhibits the reaction [Fatty Acids, Nonesterified results in decreased expression of BCL2 mRNA] (PMID 36573646)
- dorsomorphin inhibits the reaction [nuciferine inhibits the reaction [Fatty Acids, Nonesterified results in increased cleavage of CASP3 protein]] (PMID 36573646)
- nuciferine inhibits the reaction [Fatty Acids, Nonesterified results in increased cleavage of CASP3 protein] (PMID 36573646)
- STK11 protein promotes the reaction [nuciferine inhibits the reaction [Fatty Acids, Nonesterified results in increased cleavage of CASP3 protein]] (PMID 36573646)
- nuciferine inhibits the reaction [Fatty Acids, Nonesterified results in decreased activity of CAT protein] (PMID 37709032)
- TFEB affects the reaction [nuciferine inhibits the reaction [Fatty Acids, Nonesterified results in decreased activity of CAT protein]] (PMID 37709032)
- dorsomorphin inhibits the reaction [nuciferine inhibits the reaction [Fatty Acids, Nonesterified results in increased expression of CYCS protein]] (PMID 36573646)
- nuciferine inhibits the reaction [Fatty Acids, Nonesterified results in increased expression of CYCS protein] (PMID 36573646)
- STK11 protein promotes the reaction [nuciferine inhibits the reaction [Fatty Acids, Nonesterified results in increased expression of CYCS protein]] (PMID 36573646)
- dorsomorphin inhibits the reaction [nuciferine inhibits the reaction [Fatty Acids, Nonesterified results in increased expression of DGAT1 mRNA]] (PMID 36573646)
- nuciferine inhibits the reaction [Fatty Acids, Nonesterified results in increased expression of DGAT1 mRNA] (PMID 36573646)
- dorsomorphin inhibits the reaction [nuciferine inhibits the reaction [Fatty Acids, Nonesterified results in increased expression of FASN mRNA]] (PMID 36573646)
- nuciferine inhibits the reaction [Fatty Acids, Nonesterified results in increased expression of FASN mRNA] (PMID 36573646)
- nuciferine inhibits the reaction [Fatty Acids, Nonesterified results in decreased expression of LAMP1 mRNA] (PMID 37709032)
- nuciferine inhibits the reaction [Fatty Acids, Nonesterified results in decreased expression of LAMP1 protein] (PMID 37709032)
- TFEB affects the reaction [nuciferine inhibits the reaction [Fatty Acids, Nonesterified results in decreased expression of LAMP1 mRNA]] (PMID 37709032)
- TFEB affects the reaction [nuciferine inhibits the reaction [Fatty Acids, Nonesterified results in decreased expression of LAMP1 protein]] (PMID 37709032)
- dorsomorphin inhibits the reaction [nuciferine inhibits the reaction [Fatty Acids, Nonesterified results in decreased expression of PPARA protein]] (PMID 36573646)
- nuciferine inhibits the reaction [Fatty Acids, Nonesterified results in decreased expression of PPARA protein] (PMID 36573646)
- STK11 protein promotes the reaction [nuciferine inhibits the reaction [Fatty Acids, Nonesterified results in decreased expression of PPARA protein]] (PMID 36573646)
- dorsomorphin inhibits the reaction [nuciferine inhibits the reaction [Fatty Acids, Nonesterified results in decreased expression of PPARGC1A protein]] (PMID 36573646)
- nuciferine inhibits the reaction [Fatty Acids, Nonesterified results in decreased expression of PPARGC1A protein] (PMID 36573646, 37709032)
- STK11 protein promotes the reaction [nuciferine inhibits the reaction [Fatty Acids, Nonesterified results in decreased expression of PPARGC1A protein]] (PMID 36573646)
- TFEB affects the reaction [nuciferine inhibits the reaction [Fatty Acids, Nonesterified results in decreased expression of PPARGC1A protein]] (PMID 37709032)
- nuciferine inhibits the reaction [Fatty Acids, Nonesterified results in decreased phosphorylation of PRKAA1 protein] (PMID 36573646)
- STK11 protein promotes the reaction [nuciferine inhibits the reaction [Fatty Acids, Nonesterified results in decreased phosphorylation of PRKAA1 protein]] (PMID 36573646)
- nuciferine inhibits the reaction [Fatty Acids, Nonesterified results in decreased phosphorylation of PRKAA2 protein] (PMID 36573646)
- STK11 protein promotes the reaction [nuciferine inhibits the reaction [Fatty Acids, Nonesterified results in decreased phosphorylation of PRKAA2 protein]] (PMID 36573646)
- dorsomorphin inhibits the reaction [nuciferine inhibits the reaction [Fatty Acids, Nonesterified results in increased expression of SCD1 mRNA]] (PMID 36573646)
- nuciferine inhibits the reaction [Fatty Acids, Nonesterified results in increased expression of SCD1 mRNA] (PMID 36573646)
- dorsomorphin inhibits the reaction [nuciferine inhibits the reaction [Fatty Acids, Nonesterified results in increased expression of SREBF1 protein]] (PMID 36573646)
- nuciferine inhibits the reaction [Fatty Acids, Nonesterified results in increased expression of SREBF1 protein] (PMID 36573646)
- STK11 protein promotes the reaction [nuciferine inhibits the reaction [Fatty Acids, Nonesterified results in increased expression of SREBF1 protein]] (PMID 36573646)
- nuciferine inhibits the reaction [Fatty Acids, Nonesterified affects the phosphorylation of STK11 protein] (PMID 36573646)
- nuciferine inhibits the reaction [Fatty Acids, Nonesterified results in decreased expression of and results in increased phosphorylation of TFEB protein] (PMID 37709032)
- nuciferine results in increased expression of and affects the localization of and results in decreased phosphorylation of TFEB protein (PMID 37709032)

Effects on cell and tissue processes:
- nuciferine inhibits the reaction [[Fatty Acids, Nonesterified affects cellular response to oxidative stress] which results in increased abundance of Hydrogen Peroxide], in Hepatocytes, Cells, Cultured (PMID 37709032)
- nuciferine inhibits the reaction [[Fatty Acids, Nonesterified affects cellular response to oxidative stress] which results in increased abundance of Malondialdehyde], in Hepatocytes, Cells, Cultured (PMID 37709032)
- TFEB affects the reaction [nuciferine inhibits the reaction [[Fatty Acids, Nonesterified affects cellular response to oxidative stress] which results in increased abundance of Hydrogen Peroxide]], in Hepatocytes, Cells, Cultured (PMID 37709032)
- TFEB affects the reaction [nuciferine inhibits the reaction [[Fatty Acids, Nonesterified affects cellular response to oxidative stress] which results in increased abundance of Malondialdehyde]], in Hepatocytes, Cells, Cultured (PMID 37709032)
- dorsomorphin inhibits the reaction [nuciferine inhibits the reaction [Fatty Acids, Nonesterified results in increased lipid droplet formation]], in Breast, Mammary Glands, Animal, Epithelial Cells (PMID 36573646)
- nuciferine inhibits the reaction [Fatty Acids, Nonesterified results in increased lipid droplet formation], in Breast, Mammary Glands, Animal, Epithelial Cells (PMID 36573646)
- dorsomorphin inhibits the reaction [nuciferine inhibits the reaction [Fatty Acids, Nonesterified results in increased negative regulation of cell migration]], in Breast, Mammary Glands, Animal, Epithelial Cells (PMID 36573646)
- nuciferine inhibits the reaction [Fatty Acids, Nonesterified results in increased negative regulation of cell migration], in Breast, Mammary Glands, Animal, Epithelial Cells (PMID 36573646)
- STK11 protein promotes the reaction [nuciferine inhibits the reaction [Fatty Acids, Nonesterified results in increased negative regulation of cell migration]], in Breast, Mammary Glands, Animal, Epithelial Cells (PMID 36573646)
- nuciferine inhibits the reaction [Fatty Acids, Nonesterified results in increased negative regulation of glutathione peroxidase activity], in Hepatocytes, Cells, Cultured (PMID 37709032)
- TFEB affects the reaction [nuciferine inhibits the reaction [Fatty Acids, Nonesterified results in increased negative regulation of glutathione peroxidase activity]], in Hepatocytes, Cells, Cultured (PMID 37709032)
- dorsomorphin inhibits the reaction [nuciferine inhibits the reaction [Fatty Acids, Nonesterified results in increased positive regulation of apoptotic process]], in Breast, Mammary Glands, Animal, Epithelial Cells (PMID 36573646)
- nuciferine inhibits the reaction [Fatty Acids, Nonesterified results in increased positive regulation of apoptotic process], in Breast, Mammary Glands, Animal, Epithelial Cells (PMID 36573646)
- STK11 protein promotes the reaction [nuciferine inhibits the reaction [Fatty Acids, Nonesterified results in increased positive regulation of apoptotic process]], in Breast, Mammary Glands, Animal, Epithelial Cells (PMID 36573646)
- dorsomorphin inhibits the reaction [nuciferine inhibits the reaction [Fatty Acids, Nonesterified results in increased positive regulation of triglyceride biosynthetic process]], in Breast, Mammary Glands, Animal, Epithelial Cells (PMID 36573646)
- nuciferine inhibits the reaction [Fatty Acids, Nonesterified results in increased positive regulation of triglyceride biosynthetic process], in Breast, Mammary Glands, Animal, Epithelial Cells (PMID 36573646)
- STK11 protein promotes the reaction [nuciferine inhibits the reaction [Fatty Acids, Nonesterified results in increased positive regulation of triglyceride biosynthetic process]], in Breast, Mammary Glands, Animal, Epithelial Cells (PMID 36573646)
- nuciferine inhibits the reaction [[Fatty Acids, Nonesterified affects urea metabolic process] which results in decreased abundance of Urea], in Hepatocytes, Cells, Cultured (PMID 37709032)
- TFEB affects the reaction [nuciferine inhibits the reaction [[Fatty Acids, Nonesterified affects urea metabolic process] which results in decreased abundance of Urea]], in Hepatocytes, Cells, Cultured (PMID 37709032)
